MNXR182295: RXN-8707.c.metaexp.NADP_NADPH

Reaction: H(+) + O2 + NADPH + tryptamine = serotonin + NADP(+) + H2O
Mass and charge balanced.
EC numbers: 1.14.13.-

The same reaction in each source database:
- ModelSEED rxn37361 (RXN-8707.c.metaexp.NADP_NADPH): NADPH + O2 + H+ + Tryptamine = H2O + NADP + Serotonin
- ModelSEED rxn37363 (RXN-8707.r.metaexp.NADP_NADPH): NADPH + O2 + H+ + Tryptamine = H2O + NADP + Serotonin
